Hypothesized mechanisms of physical activity in colon cancer
Colorectal Cancer Survivorship: Movement Matters. Crystal S. Denlinger, et al. Cancer Prev Res (Phila). ;4(4):502-511. PMC3110682, F1

Hypothesized mechanisms of physical activity in colon cancer. Physical activity may block inflammatory pathways, resulting in downregulating nuclear factor kappa B (NF-κB)/AKT signaling, decreased development of oxidative species, and less DNA damage. Physical activity may also affect the insulin-like growth factor (IGF) pathway and AMP kinase signaling, resulting in lower levels of cell proliferation and increased apoptosis. The effect of physical activity on cycloxygenase-2 (COX-2) and prostaglandin E2 (PGE2) levels is unclear (–, ). IGFBP, IGF binding protein; iNOS, inducible nitric oxide synthase; APC, adenomatous polyposis coli.

Possible Homo sapiens genes, matched automatically to the figure's text: MT-CO2, IGF1, APC
